Source: MetaCyc pathway diagram

Processes:
1. (2E,6E)-farnesyl diphosphate => diphosphate + (+)-5-epi-aristolochene
   catalysed by: 5-epi-aristolochene synthase; EAS34; EAS37; TEAS [cytoplasm]
2. O2 + H+ + NADPH + (+)-5-epi-aristolochene => NADP+ + H2O + 1-deoxy-capsidiol
   catalysed by: 5-epi-aristolochene-1,3-dihydroxylase
3. O2 + NADPH + H+ + 1-deoxy-capsidiol => capsidiol + NADP+ + H2O
   catalysed by: 5-epi-aristolochene-1,3-dihydroxylase
4. (+)-5-epi-aristolochene + H+ + NADPH + O2 => NADP+ + H2O + 3-deoxy-capsidiol
   catalysed by: 5-epi-aristolochene-1,3-dihydroxylase
5. H+ + 3-deoxy-capsidiol + O2 + NADPH => H2O + NADP+ + capsidiol
   catalysed by: 5-epi-aristolochene-1,3-dihydroxylase

Pathway name: capsidiol biosynthesis

Identifier: PWY-2921
